# Sulbactam
KEGG drug group DG00545

Class:
* Antibacterial
* DG01710  beta-Lactam antibiotic
* DG01713  Penicillin skeleton group
* DG01480  Penicillin
* DG01479  beta-Lactamase inhibitor

Members:
* D08533  Sulbactam (INN)
* D02223  Sulbactam sodium (JP18/USP)
* D03705  Sulbactam benzathine (USAN)
* D03706  Sulbactam pivoxil (USAN)

Comment:
* ATC code: J01CG01
